Transport, plasma membrane (Amino acids) in an organism that the file does not name
Subsystem of OptFlux repository model iWV1314, a genome-scale metabolic model of an organism that the file does not name. It holds 100 reactions and 16 genes.

1. Amino acid permease
   L-asparagine_C4H8N2O3 [extracellular] → L-asparagine_C4H8N2O3 [cytosol]
   Genes: AO090010000564

2. Amino acid permease
   L-asparagine_C4H8N2O3 [extracellular] → L-asparagine_C4H8N2O3 [cytosol]
   Genes: AO090005000114

3. Amino acid permease
   L-arginine_C6H14N4O2 [extracellular] → L-arginine_C6H14N4O2 [cytosol]
   Genes: AO090103000082

4. Amino acid permease
   L-arginine_C6H14N4O2 [extracellular] → L-arginine_C6H14N4O2 [cytosol]
   Genes: AO090102000632

5. Amino acid permease
   L-aspartate_C4H7NO4 [extracellular] → L-aspartate_C4H7NO4 [cytosol]
   Genes: AO090005000114

6. Dicarboxylic amino acid permease
   L-asparagine_C4H8N2O3 [extracellular] → L-asparagine_C4H8N2O3 [cytosol]
   Genes: AO090011000820

7. Amino acid permease
   L-asparagine_C4H8N2O3 [extracellular] → L-asparagine_C4H8N2O3 [cytosol]
   Genes: AO090103000082

8. Amino acid permease
   L-asparagine_C4H8N2O3 [extracellular] → L-asparagine_C4H8N2O3 [cytosol]
   Genes: AO090102000632

9. Amino acid permease
   L-aspartate_C4H7NO4 [extracellular] → L-aspartate_C4H7NO4 [cytosol]
   Genes: AO090102000632

10. Amino acid permease
   L-aspartate_C4H7NO4 [extracellular] → L-aspartate_C4H7NO4 [cytosol]
   Genes: AO090010000564

11. Dicarboxylic amino acid permease
   L-alanine_C3H7NO2 [extracellular] → L-alanine_C3H7NO2 [cytosol]
   Genes: AO090011000820

12. Amino acid permease
   L-arginine_C6H14N4O2 [extracellular] → L-arginine_C6H14N4O2 [cytosol]
   Genes: AO090005000114

13. Amino acid permease
   L-arginine_C6H14N4O2 [extracellular] → L-arginine_C6H14N4O2 [cytosol]
   Genes: AO090010000564

14. Amino acid permease
   L-alanine_C3H7NO2 [extracellular] → L-alanine_C3H7NO2 [cytosol]
   Genes: AO090005000114

15. Amino acid permease
   L-alanine_C3H7NO2 [extracellular] → L-alanine_C3H7NO2 [cytosol]
   Genes: AO090010000564

16. Amino acid permease
   L-alanine_C3H7NO2 [extracellular] → L-alanine_C3H7NO2 [cytosol]
   Genes: AO090102000632

17. Amino acid permease
   L-alanine_C3H7NO2 [extracellular] → L-alanine_C3H7NO2 [cytosol]
   Genes: AO090103000082

18. Gaba specific permease
   gamma-aminobutyrate_C4H9NO2 [extracellular] → gamma-aminobutyrate_C4H9NO2 [cytosol]
   Genes: AO090009000635

19. Choline transport protein
   choline_C5H14NO [extracellular] → choline_C5H14NO [cytosol]
   Genes: AO090009000552

20. Choline transport protein
   choline_C5H14NO [extracellular] → choline_C5H14NO [cytosol]
   Genes: AO090102000493

21. Amino acid permease
   L-lysine_C6H14N2O2 [extracellular] → L-lysine_C6H14N2O2 [cytosol]
   Genes: AO090103000082

22. Amino acid permease
   L-lysine_C6H14N2O2 [extracellular] → L-lysine_C6H14N2O2 [cytosol]
   Genes: AO090102000632

23. Amino acid permease
   L-lysine_C6H14N2O2 [extracellular] → L-lysine_C6H14N2O2 [cytosol]
   Genes: AO090010000564

24. Amino acid permease
   L-lysine_C6H14N2O2 [extracellular] → L-lysine_C6H14N2O2 [cytosol]
   Genes: AO090005000114

25. Gaba specific permease
   gamma-aminobutyrate_C4H9NO2 [extracellular] → gamma-aminobutyrate_C4H9NO2 [cytosol]
   Genes: AO090011000204

26. Lysine specific permease (High affinity)
   L-lysine_C6H14N2O2 [extracellular] → L-lysine_C6H14N2O2 [cytosol]
   Genes: AO090701000858

27. Amino acid permease
   L-threonine_C4H9NO3 [extracellular] → L-threonine_C4H9NO3 [cytosol]
   Genes: AO090005000114

28. Amino acid permease
   L-threonine_C4H9NO3 [extracellular] → L-threonine_C4H9NO3 [cytosol]
   Genes: AO090010000564

29. Amino acid permease
   L-threonine_C4H9NO3 [extracellular] → L-threonine_C4H9NO3 [cytosol]
   Genes: AO090102000632

30. Amino acid permease
   L-threonine_C4H9NO3 [extracellular] → L-threonine_C4H9NO3 [cytosol]
   Genes: AO090103000082

31. Amino acid permease
   L-serine_C3H7NO3 [extracellular] → L-serine_C3H7NO3 [cytosol]
   Genes: AO090005000114

32. Amino acid permease
   L-valine_C5H11NO2 [extracellular] → L-valine_C5H11NO2 [cytosol]
   Genes: AO090103000082

33. Amino acid permease
   L-serine_C3H7NO3 [extracellular] → L-serine_C3H7NO3 [cytosol]
   Genes: AO090102000632

34. Amino acid permease
   L-serine_C3H7NO3 [extracellular] → L-serine_C3H7NO3 [cytosol]
   Genes: AO090010000564

35. Amino acid permease for serine, aspartate and glutamate
   L-serine_C3H7NO3 [extracellular] → L-serine_C3H7NO3 [cytosol]
   Genes: AO090011000116

36. Amino acid permease
   L-serine_C3H7NO3 [extracellular] → L-serine_C3H7NO3 [cytosol]
   Genes: AO090103000082

37. Dicarboxylic amino acid permease
   L-serine_C3H7NO3 [extracellular] → L-serine_C3H7NO3 [cytosol]
   Genes: AO090011000820

38. Amino acid permease
   L-valine_C5H11NO2 [extracellular] → L-valine_C5H11NO2 [cytosol]
   Genes: AO090010000564

39. Amino acid permease
   L-valine_C5H11NO2 [extracellular] → L-valine_C5H11NO2 [cytosol]
   Genes: AO090102000632

40. Amino acid permease
   L-valine_C5H11NO2 [extracellular] → L-valine_C5H11NO2 [cytosol]
   Genes: AO090005000114

41. Amino acid permease
   L-tyrosine_C9H11NO3 [extracellular] → L-tyrosine_C9H11NO3 [cytosol]
   Genes: AO090103000082

42. Amino acid permease
   L-tyrosine_C9H11NO3 [extracellular] → L-tyrosine_C9H11NO3 [cytosol]
   Genes: AO090102000632

43. Amino acid permease
   L-tyrosine_C9H11NO3 [extracellular] → L-tyrosine_C9H11NO3 [cytosol]
   Genes: AO090010000564

44. Amino acid permease
   L-tyrosine_C9H11NO3 [extracellular] → L-tyrosine_C9H11NO3 [cytosol]
   Genes: AO090005000114

45. Amino acid permease
   L-tryptophan_C11H12N2O2 [extracellular] → L-tryptophan_C11H12N2O2 [cytosol]
   Genes: AO090103000082

46. Amino acid permease
   L-tryptophan_C11H12N2O2 [extracellular] → L-tryptophan_C11H12N2O2 [cytosol]
   Genes: AO090102000632

47. Amino acid permease
   L-tryptophan_C11H12N2O2 [extracellular] → L-tryptophan_C11H12N2O2 [cytosol]
   Genes: AO090010000564

48. Amino acid permease
   L-tryptophan_C11H12N2O2 [extracellular] → L-tryptophan_C11H12N2O2 [cytosol]
   Genes: AO090005000114

49. Proline permease
   L-proline_C5H9NO2 [extracellular] → L-proline_C5H9NO2 [cytosol]
   Genes: AO090011000034

50. Proline permease
   L-proline_C5H9NO2 [extracellular] → L-proline_C5H9NO2 [cytosol]
   Genes: AO090026000738

51. Proline permease
   L-proline_C5H9NO2 [extracellular] → L-proline_C5H9NO2 [cytosol]
   Genes: AO090011000293

52. Amino acid permease
   L-proline_C5H9NO2 [extracellular] → L-proline_C5H9NO2 [cytosol]
   Genes: AO090102000632

53. Amino acid permease
   L-proline_C5H9NO2 [extracellular] → L-proline_C5H9NO2 [cytosol]
   Genes: AO090010000564

54. Proline permease
   L-proline_C5H9NO2 [extracellular] → L-proline_C5H9NO2 [cytosol]
   Genes: AO090010000119

55. Amino acid permease
   L-proline_C5H9NO2 [extracellular] → L-proline_C5H9NO2 [cytosol]
   Genes: AO090103000082

56. Amino acid permease
   L-phenylalanine_C9H11NO2 [extracellular] → L-phenylalanine_C9H11NO2 [cytosol]
   Genes: AO090102000632

57. Amino acid permease
   L-phenylalanine_C9H11NO2 [extracellular] → L-phenylalanine_C9H11NO2 [cytosol]
   Genes: AO090010000564

58. Amino acid permease
   L-proline_C5H9NO2 [extracellular] → L-proline_C5H9NO2 [cytosol]
   Genes: AO090005000114

59. Amino acid permease
   L-phenylalanine_C9H11NO2 [extracellular] → L-phenylalanine_C9H11NO2 [cytosol]
   Genes: AO090103000082

60. Amino acid permease
   L-phenylalanine_C9H11NO2 [extracellular] → L-phenylalanine_C9H11NO2 [cytosol]
   Genes: AO090005000114

61. Amino acid permease
   L-leucine_C6H13NO2 [extracellular] → L-leucine_C6H13NO2 [cytosol]
   Genes: AO090010000564

62. Amino acid permease
   L-leucine_C6H13NO2 [extracellular] → L-leucine_C6H13NO2 [cytosol]
   Genes: AO090102000632

63. Amino acid permease
   L-isoleucine_C6H13NO2 [extracellular] → L-isoleucine_C6H13NO2 [cytosol]
   Genes: AO090103000082

64. Amino acid permease
   L-leucine_C6H13NO2 [extracellular] → L-leucine_C6H13NO2 [cytosol]
   Genes: AO090005000114

65. Amino acid permease
   L-methionine_C5H11NO2S [extracellular] → L-methionine_C5H11NO2S [cytosol]
   Genes: AO090010000564

66. Amino acid permease
   L-methionine_C5H11NO2S [extracellular] → L-methionine_C5H11NO2S [cytosol]
   Genes: AO090102000632

67. Amino acid permease
   L-leucine_C6H13NO2 [extracellular] → L-leucine_C6H13NO2 [cytosol]
   Genes: AO090103000082

68. Amino acid permease
   L-methionine_C5H11NO2S [extracellular] → L-methionine_C5H11NO2S [cytosol]
   Genes: AO090005000114

69. Amino acid permease
   L-methionine_C5H11NO2S [extracellular] → L-methionine_C5H11NO2S [cytosol]
   Genes: AO090103000082

70. Methionine permease (High affinity)
   L-methionine_C5H11NO2S [extracellular] → L-methionine_C5H11NO2S [cytosol]
   Genes: AO090023000646

71. Amino acid permease
   L-glutamine_C5H10N2O3 [extracellular] → L-glutamine_C5H10N2O3 [cytosol]
   Genes: AO090102000632

72. Amino acid permease
   L-glutamine_C5H10N2O3 [extracellular] → L-glutamine_C5H10N2O3 [cytosol]
   Genes: AO090103000082

73. Dicarboxylic amino acid permease
   L-glutamine_C5H10N2O3 [extracellular] → L-glutamine_C5H10N2O3 [cytosol]
   Genes: AO090011000820

74. Amino acid permease
   L-histidine_C6H9N3O2 [extracellular] → L-histidine_C6H9N3O2 [cytosol]
   Genes: AO090005000114

75. Amino acid permease
   L-histidine_C6H9N3O2 [extracellular] → L-histidine_C6H9N3O2 [cytosol]
   Genes: AO090010000564

76. Amino acid permease
   L-histidine_C6H9N3O2 [extracellular] → L-histidine_C6H9N3O2 [cytosol]
   Genes: AO090102000632

77. Amino acid permease
   L-histidine_C6H9N3O2 [extracellular] → L-histidine_C6H9N3O2 [cytosol]
   Genes: AO090103000082

78. Amino acid permease
   L-isoleucine_C6H13NO2 [extracellular] → L-isoleucine_C6H13NO2 [cytosol]
   Genes: AO090005000114

79. Amino acid permease
   L-isoleucine_C6H13NO2 [extracellular] → L-isoleucine_C6H13NO2 [cytosol]
   Genes: AO090010000564

80. Amino acid permease
   L-isoleucine_C6H13NO2 [extracellular] → L-isoleucine_C6H13NO2 [cytosol]
   Genes: AO090102000632

81. Amino acid permease
   L-glutamate_C5H9NO4 [extracellular] → L-glutamate_C5H9NO4 [cytosol]
   Genes: AO090102000632

82. Amino acid permease
   L-glutamate_C5H9NO4 [extracellular] → L-glutamate_C5H9NO4 [cytosol]
   Genes: AO090103000082

83. Amino acid permease
   L-glutamate_C5H9NO4 [extracellular] → L-glutamate_C5H9NO4 [cytosol]
   Genes: AO090005000114

84. Amino acid permease
   L-glutamate_C5H9NO4 [extracellular] → L-glutamate_C5H9NO4 [cytosol]
   Genes: AO090010000564

85. Amino acid permease
   glycine_C2H5NO2 [extracellular] → glycine_C2H5NO2 [cytosol]
   Genes: AO090103000082

86. Dicarboxylic amino acid permease
   glycine_C2H5NO2 [extracellular] → glycine_C2H5NO2 [cytosol]
   Genes: AO090011000820

87. Amino acid permease
   L-glutamine_C5H10N2O3 [extracellular] → L-glutamine_C5H10N2O3 [cytosol]
   Genes: AO090005000114

88. Amino acid permease
   L-glutamine_C5H10N2O3 [extracellular] → L-glutamine_C5H10N2O3 [cytosol]
   Genes: AO090010000564

89. Amino acid permease for serine, aspartate and glutamate
   L-glutamate_C5H9NO4 [extracellular] → L-glutamate_C5H9NO4 [cytosol]
   Genes: AO090011000116

90. Dicarboxylic amino acid permease
   L-glutamate_C5H9NO4 [extracellular] → L-glutamate_C5H9NO4 [cytosol]
   Genes: AO090011000820

91. Amino acid permease for serine, aspartate and glutamate
   L-aspartate_C4H7NO4 [extracellular] → L-aspartate_C4H7NO4 [cytosol]
   Genes: AO090011000116

92. Dicarboxylic amino acid permease
   L-aspartate_C4H7NO4 [extracellular] → L-aspartate_C4H7NO4 [cytosol]
   Genes: AO090011000820

93. Amino acid permease
   L-cysteine_C3H7NO2S [extracellular] → L-cysteine_C3H7NO2S [cytosol]
   Genes: AO090005000114

94. Amino acid permease
   L-cysteine_C3H7NO2S [extracellular] → L-cysteine_C3H7NO2S [cytosol]
   Genes: AO090010000564

95. Amino acid permease
   L-aspartate_C4H7NO4 [extracellular] → L-aspartate_C4H7NO4 [cytosol]
   Genes: AO090103000082

96. Amino acid permease
   glycine_C2H5NO2 [extracellular] → glycine_C2H5NO2 [cytosol]
   Genes: AO090102000632

97. Amino acid permease
   L-cysteine_C3H7NO2S [extracellular] → L-cysteine_C3H7NO2S [cytosol]
   Genes: AO090102000632

98. Amino acid permease
   L-cysteine_C3H7NO2S [extracellular] → L-cysteine_C3H7NO2S [cytosol]
   Genes: AO090103000082

99. Amino acid permease
   glycine_C2H5NO2 [extracellular] → glycine_C2H5NO2 [cytosol]
   Genes: AO090005000114

100. Amino acid permease
   glycine_C2H5NO2 [extracellular] → glycine_C2H5NO2 [cytosol]
   Genes: AO090010000564

Genes: AO090010000564, AO090005000114, AO090103000082, AO090102000632, AO090011000820, AO090009000635, AO090009000552, AO090102000493, AO090011000204, AO090701000858, AO090011000116, AO090011000034, AO090026000738, AO090011000293, AO090010000119, AO090023000646